Crebbp: innate immunity interactions
Curated in InnateDB. Organism: Mus musculus.

- Crebbp physically associates with Csk (physical association). anti bait coimmunoprecipitation, mast cell, bone marrow, PMID 22564682
- Crebbp physically associates with Trac enhancer (physical association; Trac DNA). chromatin immunoprecipitation assay, thymocyte, PMID 19596981